MNXR196620: caffeine oxidase

Reaction: 1,3,7-Trimethyluric acid + H2O2 = caffeine + O2 + H2O
Mass and charge balanced.
Compounds:
- 1,3,7-Trimethyluric acid (MNXM1368926; seedM:cpd15077), C8H10N4O3, charge 0, SMILES CN1C(=O)N(C)C(O)=C2C1=NC(=O)N2C
- H2O2 (MNXM732620; chebi:16240), H2O2, charge 0, SMILES [H]OO[H]
- caffeine (MNXM680; chebi:27732), C8H10N4O2, charge 0, SMILES CN1C=NC2=C1C(=O)N(C)C(=O)N2C
- O2 (MNXM735438; chebi:15379), O2, charge 0, SMILES O=O
- H2O (WATER; mnx:WATER), H2O, charge 0, SMILES [H]O[H]

The same reaction in each source database:
- ModelSEED rxn21902 (caffeine oxidase; RXN-11522.c): H2O + O2 + Caffeine = H2O2 + 1,3,7-Trimethyluric acid
